FR 180204
Mus musculus, Comparative Toxicogenomics Database, MeSH C505241

Interactions in context:
- FR 180204 inhibits the reaction [IL1B protein results in increased expression of MMP1 mRNA] (PMID 30098273)
- FR 180204 inhibits the reaction [Aldosterone results in increased phosphorylation of NR3C2 protein] (PMID 22798426)
